acp1 (ZFIN:ZDB-GENE-050327-12)
Organism: Danio rerio
Type: Gene Ontology causal activity model

Annotated activities:
- acp1 acts causally upstream of or within pronephros development [mutant phenotype: PMID 27920155]